Organism: Homo sapiens
Source: UniProt family, subfamily

Members (6):
- CSF2RB, IL21R, IL2RB, IL4R, IL7R, IL9R

Category: Type 4